Reaction: S-adenosyl-L-homocysteine + H(+) + Avermectin A2b aglycone = S-adenosyl-L-methionine + Avermectin B2b aglycone
Mass and charge balanced.
Compounds:
- S-adenosyl-L-homocysteine (MNXM1102167; chebi:57856), C14H20N6O5S, charge 0, SMILES NC1=NC=NC2=C1N=CN2[C@@H]1O[C@H](CSCC[C@H]([NH3+])C(=O)[O-])[C@@H](O)[C@H]1O
- H(+) (MNXM1; mnx:PROTON), H, charge 1, SMILES [H+]
- Avermectin A2b aglycone (MNXM7092; chebi:29532), C34H50O9, charge 0, SMILES CO[C@@H]1C(C)=C[C@H]2C(=O)O[C@H]3C[C@@H](C/C=C(\C)[C@@H](O)[C@@H](C)/C=C/C=C4\CO[C@H]1[C@@]42O)O[C@]1(C3)C[C@H](O)[C@H](C)[C@@H](C(C)C)O1
- S-adenosyl-L-methionine (MNXM1363767; chebi:59789), C15H23N6O5S, charge 1, SMILES C[S+](CC[C@H]([NH3+])C(=O)[O-])C[C@H]1O[C@@H](N2C=NC3=C2N=CN=C3N)[C@H](O)[C@@H]1O
- Avermectin B2b aglycone (MNXM5629; chebi:29544), C33H48O9, charge 0, SMILES CC1=C[C@H]2C(=O)O[C@H]3C[C@@H](C/C=C(\C)[C@@H](O)[C@@H](C)/C=C/C=C4\CO[C@H]([C@@H]1O)[C@@]42O)O[C@]1(C3)C[C@H](O)[C@H](C)[C@@H](C(C)C)O1

The same reaction in each source database:
- KEGG: Avermectin B2b aglycone + S-Adenosyl-L-methionine <=> Avermectin A2b aglycone + S-Adenosyl-L-homocysteine
- ModelSEED: S-Adenosyl-L-methionine + Avermectin B2b aglycone = S-Adenosyl-homocysteine + H+ + Avermectin A2b aglycone

Names: R06478
EC numbers: 2.1.1.-
Source identifiers: KEGG R06478, ModelSEED rxn04339
MetaNetX MNXR110283
